RHEA:26010: 2-amino-2,3,7-trideoxy-D-lyxo-hept-6-ulosonate + NAD(+) + H2O = 3,7-dideoxy-D-threo-hepto-2,6-diuolosonate + NH4(+) + NADH + H(+)

Left side:
- 2-amino-2,3,7-trideoxy-D-lyxo-hept-6-ulosonate [2-amino-2,3,7-trideoxy-D-lyxo-hept-6-ulosonic acid zwitterion]: CHEBI:58859; formula C7H13NO5, charge 0; SMILES CC(=O)[C@@H](O)[C@H](O)C[C@H]([NH3+])C(=O)[O-]
- NAD(+) [NAD(1−)]: CHEBI:57540; formula C21H26N7O14P2, charge -1; SMILES NC(=O)c1ccc[n+]([C@@H]2O[C@H](COP(=O)([O-])OP(=O)([O-])OC[C@H]3O[C@@H](n4cnc5c(N)ncnc54)[C@H](O)[C@@H]3O)[C@@H](O)[C@H]2O)c1
- H2O [water]: CHEBI:15377; formula H2O, charge 0; SMILES O
Right side:
- 3,7-dideoxy-D-threo-hepto-2,6-diuolosonate: CHEBI:58868; formula C7H9O6, charge -1; SMILES CC(=O)[C@@H](O)[C@H](O)CC(=O)C(=O)[O-]
- NH4(+) [ammonium]: CHEBI:28938; formula H4N, charge 1; SMILES [NH4+]
- NADH [NADH(2−)]: CHEBI:57945; formula C21H27N7O14P2, charge -2; SMILES NC(=O)C1=CN([C@@H]2O[C@H](COP(=O)([O-])OP(=O)([O-])OC[C@H]3O[C@@H](n4cnc5c(N)ncnc54)[C@H](O)[C@@H]3O)[C@@H](O)[C@H]2O)C=CC1
- H(+) [hydron]: CHEBI:15378; formula H, charge 1; SMILES [H+]
Reaction SMILES (left to right): CC(=O)[C@@H](O)[C@H](O)C[C@H]([NH3+])C(=O)[O-].NC(=O)C1=CC=C[N+]([C@@H]2O[C@H](COP(=O)([O-])OP(=O)([O-])OC[C@H]3O[C@@H](N4C=NC5=C4N=CN=C5N)[C@H](O)[C@@H]3O)[C@@H](O)[C@H]2O)=C1.[H]O[H]>>CC(=O)[C@@H](O)[C@H](O)CC(=O)C(=O)[O-].[H][N+]([H])([H])[H].NC(=O)C1=CN([C@@H]2O[C@H](COP(=O)([O-])OP(=O)([O-])OC[C@H]3O[C@@H](N4C=NC5=C4N=CN=C5N)[C@H](O)[C@@H]3O)[C@@H](O)[C@H]2O)C=CC1.[H+]
Status: approved, chemically balanced.
Comment: RHEA:26010 part of RHEA:25956
Specific form of: a secondary alkyl amine + NAD(+) + H2O = a ketone + NH4(+) + NADH + H(+) (RHEA:74175)

Literature: PMID:15182204
